L-proline biosynthesis in Pseudomonas putida (strain ATCC 47054 / DSM 6125 / CFBP 8728 / NCIMB 11950 / KT2440)

Class: Amino-acid biosynthesis

Sub-pathway: L-glutamate 5-semialdehyde from L-glutamate
Step 1 of 2: Glutamate 5-kinase, gene proB (PP_0691), UniProt Q88Q07, EC 2.7.2.11
  L-glutamate + ATP = L-glutamyl 5-phosphate + ADP [RHEA:14877]
  Location: Cytoplasm
  Function: Catalyzes the transfer of a phosphate group to glutamate to form L-glutamate 5-phosphate.
  Evidence for the pathway: by sequence model
Step 2 of 2: Gamma-glutamyl phosphate reductase, gene proA (PP_4811), UniProt Q88DL4, EC 1.2.1.41
  L-glutamate 5-semialdehyde + phosphate + NADP(+) = L-glutamyl 5-phosphate + NADPH + H(+) [RHEA:19541]
  Location: Cytoplasm
  Function: Catalyzes the NADPH-dependent reduction of L-glutamate 5-phosphate into L-glutamate 5-semialdehyde and phosphate. The product spontaneously undergoes cyclization to form 1-pyrroline-5-carboxylate.
  Evidence for the pathway: by sequence model

Sub-pathway: L-proline from L-ornithine
Step 1 of 1: Ornithine cyclodeaminase, gene ocd (PP_3533), UniProt Q88H32, EC 4.3.1.12
  L-ornithine = L-proline + NH4(+) [RHEA:24368] PMID:23806148
  Cofactors: NAD(+)
  Evidence for the pathway: experimental (PMID:23806148)
